AAE17, acyl-activating enzyme 17 (Arabidopsis thaliana)
=======================================================

Lipid-related gene in the LIPID MAPS Proteome Database (LMP010954). Gene ID 832369. UniProt F4KBF3.

Synonyms: acyl-activating enzyme 17; MYJ24.4; MYJ24_4
Alternate names: acyl-activating enzyme 17
EC Number: 6.2.1.-
Disruption Phenotype: No visible phenotype under normal growth conditions. {ECO:0000269 PubMed:19043666}.
Function: May act as an acid--thiol ligase that activates carboxylic acids by forming acyl-CoAs. {ECO:0000250}.
Similarity: Belongs to the ATP-dependent AMP-binding enzyme family. {ECO:0000305}.
Subcellular Location: Peroxisome.
Tissue Specificity: Expressed in leaves, stems and developing seeds. {ECO:0000269 PubMed:12805634}.
GO function: ligase activity (IEA)
GO process: fatty acid metabolic process (IEA)
GO component: peroxisome (IEA)
Domains: AMP-binding enzyme C-terminal domain; AMP-binding, conserved site; AMP-dependent synthetase/ligase